ranitidine bismuth citrate
Homo sapiens, Comparative Toxicogenomics Database, MeSH C073340

Interactions in context:
- ranitidine bismuth citrate inhibits the reaction [[IL1B protein co-treated with TNF protein co-treated with IFNG protein] results in increased activity of NOS2 protein] (PMID 11076874)
